MEIS1
Type: protein
Organism: Homo sapiens
Identifier: O00470
Protein name: Homeobox protein Meis1

Targets:
MEIS1 up-regulates Proliferation (phenotype) (indirect). PMID 19109563
MEIS1 down-regulates Apoptosis (phenotype) (indirect). PMID 19109563
MEIS1 down-regulates Cell_death (phenotype) (indirect). PMID 19109563
MEIS1 down-regulates Differentiation (phenotype) (indirect). PMID 14701735